CD99L2 (Homo sapiens): relations recorded in Comparative Toxicogenomics Database
Pathway Commons computed the links between genes from records about chemicals. Many just mean that two genes share a chemical or a treatment in the cited papers.

CD99L2 has its expression controlled by NOG [PMID 27188386]; TGFB1 [PMID 30165855].
CD99L2 is affected by (+)-catechin [PMID 24763279]; 17beta-estradiol [PMID 30165855]; Bisphenol B [PMID 34186270]; CGP 52608 [PMID 28238834]; FR900359 [PMID 37730182]; N(alpha)-methyl-L-tryptophan [PMID 31054353]; aristolochic acid A [PMID 33212167]; atrazine [PMID 22378314]; benzo[a]pyrene [PMID 20106945, 27901495]; bisphenol A [PMID 22576693, 25575267, 28505145, 34947998]; butanal [PMID 26079696]; carbamazepine [PMID 25979313]; copper(II) sulfate [PMID 19549813]; dorsomorphin [PMID 27188386]; doxorubicin [PMID 29803840]; entinostat [PMID 26272509, 27188386]; folic acid [PMID 21867686]; isobutanol [PMID 29432896]; methylmercury chloride [PMID 28001369]; paracetamol [PMID 22230336, 30723492]; phenobarbital [PMID 19159669, 23091169]; silicon dioxide [PMID 25895662]; sodium arsenite [PMID 29319823, 34032870]; toluene [PMID 26717081]; valproic acid [PMID 24383497, 26272509, 27188386, 29154799].
CD99L2 is in a complex with RORA.